MNXR190887: D-ribulose 5-phosphate formate-lyase (L-3,4-dihydroxybutan-2-one 4-phosphate-forming)

Reaction: 1-deoxy-L-glycero-tetrulose 4-phosphate (MNXM1102295) + H(+) (MNXM1) + formate (MNXM39) = D-ribulose 5-phosphate (MNXM145)
Mass and charge balanced.
Compounds:
- 1-deoxy-L-glycero-tetrulose 4-phosphate (MNXM1102295; metacycM:DIHYDROXY-BUTANONE-P), C4H7O6P, charge -2, SMILES CC(=O)[C@H](O)COP(=O)([O-])[O-]
- H(+) (MNXM1; mnx:PROTON), H, charge 1, SMILES [H+]
- formate (MNXM39; chebi:15740), CHO2, charge -1, SMILES [H]C(=O)[O-]
- D-ribulose 5-phosphate (MNXM145; chebi:58121), C5H9O8P, charge -2, SMILES O=C(CO)[C@H](O)[C@H](O)COP(=O)([O-])[O-]
EC numbers: 4.1.99.12 (3,4-dihydroxy-2-butanone-4-phosphate synthase)

The same reaction in each source database:
- MetaCyc DIOHBUTANONEPSYN-RXN: D-ribulose 5-phosphate => H+ + formate + 1-deoxy-L-glycero-tetrulose 4-phosphate
- ModelSEED rxn05040 (D-ribulose 5-phosphate formate-lyase (L-3,4-dihydroxybutan-2-one 4-phosphate-forming); 3,4-Dihydroxy-2-butanone 4-phosphate synthase; 3,4-Dihydroxy-2-butanone-4-phosphate; 3,4-Dihydroxy-2-butanone-4-phosphate synthase; 3,4-dihydroxy-2-butanone-4-phosphate synthase; 3-4-Dihydroxy-2-butanone-4-phosphatesynthase; DHBP synthase; L-3,4-dihydroxybutan-2-one-4-phosphate synthase; R07281): D-Ribulose5-phosphate = Formate + H+ + 3-4-dihydroxy-2-butanone4-phosphate
- ModelSEED rxn32814 (DIOHBUTANONEPSYN-RXN.d; 3,4-Dihydroxy-2-butanone 4-phosphate synthase; 3,4-Dihydroxy-2-butanone-4-phosphate; 3,4-Dihydroxy-2-butanone-4-phosphate synthase; 3,4-dihydroxy-2-butanone-4-phosphate synthase; 3-4-Dihydroxy-2-butanone-4-phosphatesynthase; D-ribulose 5-phosphate formate-lyase (L-3,4-dihydroxybutan-2-one 4-phosphate-forming); DHBP synthase; L-3,4-dihydroxybutan-2-one-4-phosphate synthase): D-Ribulose5-phosphate = Formate + H+ + 3-4-dihydroxy-2-butanone4-phosphate
